# hypothetical protein (PA4178)

Organism: Pseudomonas aeruginosa PAO1
Location: Cytoplasmic
Specific function: methyltransferase activity

## Gene Ontology
Function: methyltransferase activity